A lipid-related gene of Mus musculus (LIPID MAPS Proteome Database).

Similarity: Belongs to the cytochrome P450 family.
GO function: heme binding (IEA); iron ion binding (IEA); monooxygenase activity (IEA); oxidoreductase activity, acting on paired donors, with incorporation or reduction of molecular oxygen (IEA); vitamin D3 25-hydroxylase activity (IDA)
GO process: calcitriol biosynthetic process from calciol (IDA); vitamin D metabolic process (IDA)
Domains: Cytochrome P450; Cytochrome P450, E-class, group I; Cytochrome P450, conserved site

The entry described above is Cyp2r1, cytochrome P450, family 2, subfamily r, polypeptide 1 (Mus musculus).